Pathway figure: Deregulated molecular signaling pathways and crosstalk in glioblastoma
Paper: Glioblastoma at the crossroads: current understanding and future therapeutic horizons. Shilpi Singh, et al. Signal Transduct Target Ther. 2025;10(NA). PMC12238593, F5
Text mining of the figure suggests these Homo sapiens genes: NOTCH1, EGF, EGFR, HGF, TNF, IL1B, JAK1, JAK2, NF1, LRP5, LRP6, GSK3B, APC, PDK1, PTEN, CTNNB1, DEPTOR, MTOR, IK, TSC1, TSC2, RHEB, LEF1

Caption: Deregulated molecular signaling pathways and crosstalk in glioblastoma. This illustration highlights key oncogenic signaling pathways and their interconnected roles in glioblastoma (GBM) pathogenesis. Dysregulated pathways such as the PI3K/AKT/mTOR, MAPK/ERK, p53, NF-κB, JAK/STAT, β-catenin, and Notch pathways collectively drive tumor progression, survival, and resistance to therapy. NF-κB activation, triggered by TNFα/TNFR1 and the IKK complex, integrates inflammatory signaling, whereas cytokine-mediated activation of the JAK/STAT pathway promotes the transcription of survival genes. The Wnt/β-catenin and Notch pathways further support stemness, angiogenesis, and immune modulation. The convergence and crosstalk among these pathways contribute to the complexity and aggressiveness of GBM
